ergochromes biosynthetic gene cluster (FunBGCs FBGC00021)

Organism: Claviceps purpurea 20.1
Core enzymes: NR-PKS

Genes, in cluster order
- CPUR_05417 (CCE31564.1; 157 aa, -): isomerase CPUR_05417
- CPUR_05418 (CCE31565.1; 292 aa, +): short-chain dehydrogenase/reductase CPUR_05418
- CPUR_05419 (CCE31566.1; 534 aa, +): cytochrome P450 monooxygenase CPUR_05419
- CPUR_05420 (CCE31567.1; 296 aa, -): HSP20-like chaperone CPUR_05420
- CPUR_05421 (CCE31568.1; 606 aa, -): transcription factor CPUR_05421
- CPUR_05422 (CCE31569.1; 577 aa, +): major facilitator superfamily transporter CPUR_05422
- CPUR_05423 (CCE31570.1; 514 aa, -): FAD-dependent monooxygenase CPUR_05423
- CPUR_05424 (CCE31571.1; 317 aa, +): methyltransferase CPUR_05424
- CPUR_05425 (CCE31572.1; 153 aa, +): isomerase CPUR_05425
- CPUR_05426 (CCE31573.1; 139 aa, +): isomerase CPUR_05426
- CPUR_05427 (CCE31574.1; 454 aa, +): dioxygenase CPUR_05427
- CPUR_05428 (CCE31575.1; 158 aa, -): dehydratase CPUR_05428
- CPUR_05429 (CCE31576.1; 264 aa, +): short-chain dehydrogenase/reductase CPUR_05429
- CPUR_05430 (CCE31577.1; 258 aa, +): short-chain dehydrogenase/reductase CPUR_05430
- CPUR_05431 (CCE31578.1; 507 aa, +): FAD-dependent monooxygenase CPUR_05431
- CPUR_05432 (CCE31579.1; 467 aa, -): transcriptional coactivator CPUR_05432
- CPUR_05433 (CCE31580.1; 488 aa, +): transcription factor CPUR_05433
- CPUR_05434 (CCE31581.1; 141 aa, -): decarboxylase CPUR_05434
- CPUR_05435 (CCE31582.1; 174 aa, +): anthrone oxygenase CPUR_05435
- CPUR_05436 (CCE31583.1; 310 aa, -): metallo-beta-lactamase-like thioesterase CPUR_05436
- CPUR_05437 (CCE31584.1; 1808 aa, +): polyketide synthase CPUR_05437

References: PMID 28955461, doi:10.1186/s40694-016-0020-z